D-Tagatose 1,6-biphosphate (cpd29681) in ModelSEED biochemistry

formula C6H12O12P2, charge -2

BiGG tagdp__D

Formed in:
- ATP + H+ + D-Tagatose 6-phosphate <=> ADP + D-Tagatose 1,6-biphosphate (rxn30050, EC 2.7.1.11)
Consumed in:
- D-Tagatose 1,6-biphosphate <=> 2 H+ + Glycerone-phosphate + Glyceraldehyde3-phosphate (rxn30063, EC 4.1.2.40)